A drug

Properties
* Formula: C38H74O4
* Exact mass: 594.5587
* Mol weight: 594.99

Efficacy
* Pharmaceutic aid (thickening)

Name of this drug: Glycol distearate (USAN)
KEGG drug D04353

Cross-references
* CAS: 627-83-8
* PubChem: 47206259
* LigandBox: D04353
* NIKKAJI: J6.872A
